# FruR regulon

Organism: Streptococcus uberis 0140J
Source: RegPrecise 3
Regulator type: Transcription factor
Regulation mode: repressor
Size: 3 genes in 1 operons
Method: comparative genomics reconstruction; positions are relative to the first gene's start codon

Regulated operons:
- fruR-fruB-fruA. Sites: TGAAAGAAAATGATAGATTG at -115 (score 5.7); TGATAGATTGTGCTTGACTT at -105 (score 5.9). Genes: fruR (SUB0748): Fructose utilization transcriptional regulator FruR, DeoR family; fruB (SUB0749): 1-phosphofructokinase (EC 2.7.1.56); fruA (SUB0750): Fructose-specific PTS, EIIABC component (EC 2.7.1.69).

Biological process: Fructose utilization
Effector: Fructose-6-phosphate
Regulator family: DeoR
Regulator locus tag: SUB0748
Regulog: FruR - Streptococcaceae
